fusaproliferin biosynthetic gene cluster (FunBGCs FBGC00422)

Organism: Fusarium proliferatum NRRL 62905
Core enzymes: chimeric TS

Genes, in cluster order
- FUP2 (FPRN_05484; CVK87169.1): cytochrome P450 monooxygenase FUP2
- FUP1 (FPRN_05485; CVK87172.1): terpene synthase FUP1
- FUP4 (FPRN_05486; CVK87175.1): FAD-linked oxidoreductase FUP4
- FUP5 (FPRN_05487; CVK87178.1): acetyltransferase FUP5
- FUP3 (FPRN_05488; CVK87181.1): cytochrome P450 monooxygenase FUP3

References: PMID 34357940, doi:10.3390/toxins13070468